Kinetic measurements of one enzymatic reaction
Escherichia coli: acetolactate synthase (EC 2.2.1.6), ilvG (P0DP90), ilvM (P0ADG1), ilvM (P0ADG1). Source: Role of a conserved arginine in the mechanism of acetohydroxyacid synthase: catalysis of condensation with a specific ketoacid substrate (PMID 15044456).
  forward direction
Escherichia coli: acetolactate synthase (EC 2.2.1.6), ilvG (P0DP90), ilvM (P0ADG1), ilvG (P0DP90). Source: Role of a conserved arginine in the mechanism of acetohydroxyacid synthase: catalysis of condensation with a specific ketoacid substrate (PMID 15044456).
  forward direction; specific enz. activity 0.0002833 mol s^-1 g^-1, unknown 59, concentration(Pyruvate) 0.05 M, concentration(2-Ketobutyric acid) 0 to 0.02 M
  forward direction

Reaction: Pyruvate + 2-Oxobutyrate <-> CO2 + (S)-2-Aceto-2-hydroxybutanoate (SABIO-RK)
Pathways: 2-Oxocarboxylic acid metabolism; Biosynthesis of amino acids; Biosynthesis of secondary metabolites; Metabolic pathways; Valine, leucine and isoleucine biosynthesis
KEGG Reaction: R08648
MetaNetX Reaction: MNXR151589
Rhea Reaction: 27656
MetaCyc Reaction: ACETOOHBUTSYN-RXN